Relations of Homo sapiens ZBED10P in Comparative Toxicogenomics Database, through Pathway Commons

ZBED10P is affected by (-)-epigallocatechin 3-gallate [PMID 22079256]; aflatoxin B1 [PMID 27153756]; all-trans-retinoic acid [PMID 23724009]; benzo[a]pyrene [PMID 27901495]; calcitriol [PMID 26485663]; cyclosporin A [PMID 20106945, 25562108, 27989131]; leflunomide [PMID 28988120]; menadione [PMID 20044591]; nickel atom [PMID 25583101]; nickel sulfate [PMID 22714537]; paracetamol [PMID 21420995]; potassium chromate [PMID 22079256]; sodium arsenite [PMID 34032870]; sulforaphane [PMID 31838189]; urethane [PMID 28818685]; valproic acid [PMID 29154799].